Organism: Homo sapiens

Complexes listed under this subunit:
1. [this subunit] x8 [PDB; PDB:3ny2]

Subunit: UBR2